# probable major facilitator superfamily (MFS) transporter probable MFS transporter (PA2314)

Organism: Pseudomonas aeruginosa PAO1
Location: Cytoplasmic Membrane
General function: transmembrane transport